A biosynthetic gene cluster
Organism: Salinispora arenicola CNS-205 (NCBI taxon 391037)
Biosynthetic class: other ('Alkaloid')
Locus: CP000850.1, positions 2672473-2696772
Annotation: completeness unknown, quality questionable.

Genes, in cluster order
Sare_2326 (ABV98184.1; 981 aa, + strand): ATP-dependent transcriptional regulator, MalT-like, LuxR family. predicted role: regulatory
Sare_2327 (ABV98185.1; 408 aa, - strand): Cytochrome P450-like protein. predicted role: biosynthetic, additional; domains p450
Sare_2328 (ABV98186.1; 433 aa, - strand): glycosyltransferase, MGT family. predicted role: biosynthetic, additional; domains MGT
Sare_2329 (ABV98187.1; 503 aa, + strand): amine oxidase. predicted role: biosynthetic, additional; domains DAO
Sare_2330 (ABV98188.1; 1069 aa, + strand): VioB - polyketide synthase. predicted role: biosynthetic; domains indsynth
Sare_2331 (ABV98189.1; 417 aa, + strand): cytochrome P450. predicted role: biosynthetic, additional; domains p450
Sare_2332 (ABV98190.1; 279 aa, + strand): Methyltransferase type 11. predicted role: biosynthetic, additional; domain order oMT
Sare_2333 (ABV98191.1; 536 aa, + strand): monooxygenase FAD-binding. predicted role: biosynthetic, additional
Sare_2334 (ABV98192.1; 52 aa, + strand): hypothetical protein
Sare_2335 (ABV98193.1; 307 aa, + strand): glucose-1-phosphate thymidylyltransferase. predicted role: biosynthetic, additional; domains NTP_transf_3
Sare_2336 (ABV98194.1; 357 aa, + strand): dTDP-glucose 4,6-dehydratase. predicted role: biosynthetic, additional; domain order NAD_binding_4
Sare_2337 (ABV98195.1; 373 aa, + strand): DegT/DnrJ/EryC1/StrS aminotransferase. predicted role: biosynthetic, additional; domains DegT_DnrJ_EryC1
Sare_2338 (ABV98196.1; 200 aa, + strand): dTDP-4-dehydrorhamnose 3,5-epimerase. predicted role: biosynthetic, additional; domains dTDP_sugar_isom; EC 5.1.3.13
Sare_2339 (ABV98197.1; 334 aa, + strand): NAD-dependent epimerase/dehydratase. predicted role: biosynthetic, additional; domains RmlD_sub_bind
Sare_2340 (ABV98198.1; 465 aa, + strand): NDP-hexose 23-dehydratase
Sare_2341 (ABV98199.1; 466 aa, + strand): glutamate decarboxylase. predicted role: biosynthetic, additional
Sare_2342 (ABV98200.1; 508 aa, + strand): amino acid permease-associated region. predicted role: biosynthetic, additional

References: PMID 17158611, PMID 25865308

This cluster makes staurosporine (MIBiG BGC0000827).

Compounds
staurosporine: C28H26N4O3, 466.2005 Da; SMILES C[C@@]12[C@@H]([C@@H](C[C@@H](O1)N3C4=CC=CC=C4C5=C6C(=C7C8=CC=CC=C8N2C7=C53)CNC6=O)NC)OC; database ids pubchem:44259